A Model of PinX1 suppresses MMP-9 expression via NFKB signaling pathway
PinX1 inhibits the invasion and metastasis of human breast cancer via suppressing NF-κB/MMP-9 signaling pathway. Meilin Shi, et al. Mol Cancer. 2015;14:66. PMC4404090, F6

A Model of PinX1 suppresses MMP-9 expression via NF-κB signaling pathway. We speculate that PinX1 can suppress the expression of MMP-9 owing to the inhibition of transcriptional activity of NF-κB p65 proteins by direct protein-protein interaction with its G-patch domain which could combine with the C-terminus of the NF-κB-repression factor (NRF).

Candidate Homo sapiens genes, from OCR of the figure and alias matching: PINX1, NKRF, NFKB1, MMP9
